iEC042_1314: Pyruvate Metabolism
Organism: Escherichia coli 042
11 reactions and 38 genes.

- Acetate + ATP <=> Acetyl phosphate + ADP in the cytosol. Acetate kinase (EC 2.7.2.15, 2.7.2.1), encoded by tdcD or ackA or purT.
- Acetyl-CoA + Phosphate <=> Acetyl phosphate + Coenzyme A in the cytosol. Phosphotransacetylase (EC 2.3.1.8), encoded by pta or eutD.
- Acetate + ATP + Coenzyme A => Acetyl-CoA + AMP + Diphosphate in the cytosol. Acetyl-CoA synthetase (EC 6.2.1.1), encoded by acs.
- Acetaldehyde + Coenzyme A + Nicotinamide adenine dinucleotide <=> Acetyl-CoA + H+ + Nicotinamide adenine dinucleotide - reduced in the cytosol. Acetaldehyde dehydrogenase (acetylating) (EC 1.2.1.10), encoded by mhpF or adhE.
- Coenzyme A + 2 Flavodoxin semi oxidized + Pyruvate <=> Acetyl-CoA + CO2 + 2 Flavodoxin reduced + H+ in the cytosol. Pyruvate synthase, encoded by (fldA and EC042_1524) or (fldB and EC042_1524).
- Ethanol + Nicotinamide adenine dinucleotide <=> Acetaldehyde + H+ + Nicotinamide adenine dinucleotide - reduced in the cytosol. Alcohol dehydrogenase (ethanol) (EC 1.1.1.71, 1.1.1.1), encoded by adhP or adhE or adhC.
- D-Lactate + Nicotinamide adenine dinucleotide <=> H+ + Nicotinamide adenine dinucleotide - reduced + Pyruvate in the cytosol. D-lactate dehydrogenase (EC 1.1.1.28), encoded by dld or ldhA.
- Coenzyme A + Pyruvate => Acetyl-CoA + Formate in the cytosol. Pyruvate formate lyase (EC 2.3.1.54), encoded by (pflA and pflB) or (pflA and tdcE) or (pflD and pflC) or ((pflA and pflB) and grcA).
- Formate + H+ => CO2 + Hydrogen in the cytosol. Formate-hydrogen lyase, encoded by (fdhF and (hyfA and hyfB and hyfC and hyfD and hyfE and hyfF and hyfG and hyfH and hyfI and hyfJ)) or (fdhF and (hycG and hycF and hyfG and hycD and hycC and hycB)). Closed in the default model.
- Coenzyme A + Flavodoxin (oxidized) - obsolete + H+ + Pyruvate => Acetyl-CoA + CO2 + Flavodoxin (reduced) - obsolete in the cytosol. Pyruvate flavodoxin oxidoreductase (EC 1.2.7.-, 1.2.7.1), encoded by (fldA and EC042_1524) or (fldB and EC042_1524).
- H+ + Oxaloacetate => CO2 + Pyruvate in the cytosol. Oxaloacetate decarboxylase (EC 4.1.1.3, 1.1.1.38, 1.1.1.40), encoded by eda.

Genes: tdcD, ackA, purT, mhpF, adhE, acs, adhP, adhC, fdhF, hyfA, hyfB, hyfC, hyfD, hyfE, hyfF, hyfG, hyfH, hyfI, hyfJ, hycG, hycF, hycD, hycC, hycB, dld, ldhA, eda, pflA, pflB, tdcE, pflD, pflC, grcA, fldA, EC042_1524, fldB, pta, eutD